surfactin/lichenysin synthetase C
KEGG ortholog K15656
Symbol: srfAC, licC, lchAC

Pathways:
  Nonribosomal peptide structures (map01054)
  Quorum sensing (map02024)

Functional classification:
  KEGG Orthology (KO) > Brite Hierarchies > Protein families: metabolism > Polyketide biosynthesis proteins
  Polyketide biosynthesis proteins > Nonribosomal peptide synthetase (NRPS) > Linear NRPS > Surfactin family lipopeptide synthetase

Genes in model organisms:
  Bacillus subtilis subsp. subtilis 168: srfAC

References:
  Nerurkar AS. Structural and molecular characteristics of lichenysin and its relationship with surface activity. Adv Exp Med Biol 672:304-15 (2010) doi:10.1007/978-1-4419-5979-9_23
  Tapi A et al. New approach for the detection of non-ribosomal peptide synthetase genes in Bacillus strains by polymerase chain reaction. Appl Microbiol Biotechnol 85:1521-31 (2010) doi:10.1007/s00253-009-2176-4
  Konz D et al. Molecular and biochemical characterization of the protein template controlling biosynthesis of the lipopeptide lichenysin. J Bacteriol 181:133-40 (1999) PMID:9864322
